# TNF (part 3 of 3)
Organism: Homo sapiens
Identifier: P01375
Protein name: Tumor necrosis factor

Regulation collected from pathway and interaction resources:
1. NFKB1 (Nuclear factor NF-kappa-B p105 subunit) induces transcription of TNF [ARACNe-GTEx, CytReg, ENCODE-proximal, ExTRI, KEGG, RegNetwork, TFactS, TRED, TRRUST, DoRothEA confidence A; PMID 10079106, 10201927, 10485496, 10551799, 10553096, 10748079, 10754326, 10837498, 10919279, 10963848, 11094063, 11259437, 11297551, 11312646, 11490006, 11675405, 11739517, 11749970, 12058956, 12117498, 12471036, 12657243, 12686724, 12907458, 14960579, 14976218, 15013838, 15465827, 15543947, 15743782, 15749903, 15812247, 16040075, 16055086, 1618817, 16285952, 16433741, 16483936, 16569682, 16707469, 16916598, 17082635, 17085785, 17292554, 1740105, 17407192, 17442180, 17513725, 17646159, 17704137, 17707233, 18057724, 18285351, 18990758, 20066113, 20237317, 20617556, 20722069, 21138578, 22782967, 24337575, 26114754, 7624137, 7876168, 7895918, 8219230, 8530146, 8622636, 8679226, 8805669, 9281604, 9452482, 9742085, 9916895]
2. FOSB+JUN complex induces transcription of TNF [CytReg, ExTRI, NTNU.Curated, TFactS, TRRUST; PMID 10224353, 10318823, 10338504, 10551799, 10565546, 10615065, 10688670, 10748079, 10754326, 10837498, 10913190, 10954918, 10996384, 11007940, 11028563, 11124825, 11490006, 11675405, 11739517, 11746378, 11991968, 12213589, 12509451, 12600818, 12619377, 12759366, 15187114, 15513967, 15546613, 16199883, 16483936, 16834785, 16916598, 16959273, 17897957, 1827793, 18357389, 18720042, 19285436, 19376732, 19473519, 19553068, 20221401, 20564512, 21098092, 21148792, 25567680, 7626664, 7896795, 9030359, 9439980, 9566900, 9657756, 9731197, 9826775, 9830008, 9988757]
3. FOSB+JUNB complex induces transcription of TNF [CytReg, ExTRI, NTNU.Curated, TFactS, TRRUST; PMID 10224353, 10318823, 10338504, 10551799, 10565546, 10615065, 10688670, 10748079, 10754326, 10837498, 10913190, 10954918, 10996384, 11007940, 11028563, 11124825, 11490006, 11675405, 11739517, 11746378, 11991968, 12213589, 12509451, 12600818, 12619377, 12759366, 15187114, 15513967, 15546613, 16199883, 16483936, 16834785, 16916598, 16959273, 17897957, 1827793, 18357389, 18720042, 19285436, 19376732, 19473519, 19553068, 20221401, 20564512, 21098092, 21148792, 25567680, 7626664, 7896795, 9030359, 9439980, 9566900, 9657756, 9731197, 9826775, 9830008, 9988757]
4. FOSB+JUND complex induces transcription of TNF [CytReg, ExTRI, NTNU.Curated, TFactS, TRRUST; PMID 10224353, 10318823, 10338504, 10551799, 10565546, 10615065, 10688670, 10748079, 10754326, 10837498, 10913190, 10954918, 10996384, 11007940, 11028563, 11124825, 11490006, 11675405, 11739517, 11746378, 11991968, 12213589, 12509451, 12600818, 12619377, 12759366, 15187114, 15513967, 15546613, 16199883, 16483936, 16834785, 16916598, 16959273, 17897957, 1827793, 18357389, 18720042, 19285436, 19376732, 19473519, 19553068, 20221401, 20564512, 21098092, 21148792, 25567680, 7626664, 7896795, 9030359, 9439980, 9566900, 9657756, 9731197, 9826775, 9830008, 9988757]
5. FOSL1+JUN complex induces transcription of TNF [CytReg, ExTRI, NTNU.Curated, TFactS, TRRUST; PMID 10224353, 10318823, 10338504, 10551799, 10565546, 10615065, 10688670, 10748079, 10754326, 10837498, 10913190, 10954918, 10996384, 11007940, 11028563, 11124825, 11490006, 11675405, 11739517, 11746378, 11991968, 12213589, 12509451, 12600818, 12619377, 12759366, 15187114, 15513967, 15546613, 16199883, 16483936, 16834785, 16916598, 16959273, 17897957, 1827793, 18357389, 18720042, 19285436, 19376732, 19473519, 19553068, 20221401, 20564512, 21098092, 21148792, 25567680, 7626664, 7896795, 9030359, 9439980, 9566900, 9657756, 9731197, 9826775, 9830008, 9988757]
6. FOSL1+JUNB complex induces transcription of TNF [CytReg, ExTRI, NTNU.Curated, TFactS, TRRUST; PMID 10224353, 10318823, 10338504, 10551799, 10565546, 10615065, 10688670, 10748079, 10754326, 10837498, 10913190, 10954918, 10996384, 11007940, 11028563, 11124825, 11490006, 11675405, 11739517, 11746378, 11991968, 12213589, 12509451, 12600818, 12619377, 12759366, 15187114, 15513967, 15546613, 16199883, 16483936, 16834785, 16916598, 16959273, 17897957, 1827793, 18357389, 18720042, 19285436, 19376732, 19473519, 19553068, 20221401, 20564512, 21098092, 21148792, 25567680, 7626664, 7896795, 9030359, 9439980, 9566900, 9657756, 9731197, 9826775, 9830008, 9988757]
7. FOSL1+JUND complex induces transcription of TNF [CytReg, ExTRI, NTNU.Curated, TFactS, TRRUST; PMID 10224353, 10318823, 10338504, 10551799, 10565546, 10615065, 10688670, 10748079, 10754326, 10837498, 10913190, 10954918, 10996384, 11007940, 11028563, 11124825, 11490006, 11675405, 11739517, 11746378, 11991968, 12213589, 12509451, 12600818, 12619377, 12759366, 15187114, 15513967, 15546613, 16199883, 16483936, 16834785, 16916598, 16959273, 17897957, 1827793, 18357389, 18720042, 19285436, 19376732, 19473519, 19553068, 20221401, 20564512, 21098092, 21148792, 25567680, 7626664, 7896795, 9030359, 9439980, 9566900, 9657756, 9731197, 9826775, 9830008, 9988757]
8. FOSL2+JUN complex induces transcription of TNF [CytReg, ExTRI, NTNU.Curated, TFactS, TRRUST; PMID 10224353, 10318823, 10338504, 10551799, 10565546, 10615065, 10688670, 10748079, 10754326, 10837498, 10913190, 10954918, 10996384, 11007940, 11028563, 11124825, 11490006, 11675405, 11739517, 11746378, 11991968, 12213589, 12509451, 12600818, 12619377, 12759366, 15187114, 15513967, 15546613, 16199883, 16483936, 16834785, 16916598, 16959273, 17897957, 1827793, 18357389, 18720042, 19285436, 19376732, 19473519, 19553068, 20221401, 20564512, 21098092, 21148792, 25567680, 7626664, 7896795, 9030359, 9439980, 9566900, 9657756, 9731197, 9826775, 9830008, 9988757]
9. FOSL2+JUNB complex induces transcription of TNF [CytReg, ExTRI, NTNU.Curated, TFactS, TRRUST; PMID 10224353, 10318823, 10338504, 10551799, 10565546, 10615065, 10688670, 10748079, 10754326, 10837498, 10913190, 10954918, 10996384, 11007940, 11028563, 11124825, 11490006, 11675405, 11739517, 11746378, 11991968, 12213589, 12509451, 12600818, 12619377, 12759366, 15187114, 15513967, 15546613, 16199883, 16483936, 16834785, 16916598, 16959273, 17897957, 1827793, 18357389, 18720042, 19285436, 19376732, 19473519, 19553068, 20221401, 20564512, 21098092, 21148792, 25567680, 7626664, 7896795, 9030359, 9439980, 9566900, 9657756, 9731197, 9826775, 9830008, 9988757]
10. FOSL2+JUND complex induces transcription of TNF [CytReg, ExTRI, NTNU.Curated, TFactS, TRRUST; PMID 10224353, 10318823, 10338504, 10551799, 10565546, 10615065, 10688670, 10748079, 10754326, 10837498, 10913190, 10954918, 10996384, 11007940, 11028563, 11124825, 11490006, 11675405, 11739517, 11746378, 11991968, 12213589, 12509451, 12600818, 12619377, 12759366, 15187114, 15513967, 15546613, 16199883, 16483936, 16834785, 16916598, 16959273, 17897957, 1827793, 18357389, 18720042, 19285436, 19376732, 19473519, 19553068, 20221401, 20564512, 21098092, 21148792, 25567680, 7626664, 7896795, 9030359, 9439980, 9566900, 9657756, 9731197, 9826775, 9830008, 9988757]
11. FOS+JUN complex induces transcription of TNF [CytReg, ExTRI, NTNU.Curated, TFactS, TRRUST; PMID 10224353, 10318823, 10338504, 10551799, 10565546, 10615065, 10688670, 10748079, 10754326, 10837498, 10913190, 10954918, 10996384, 11007940, 11028563, 11124825, 11490006, 11675405, 11739517, 11746378, 11991968, 12213589, 12509451, 12600818, 12619377, 12759366, 15187114, 15513967, 15546613, 16199883, 16483936, 16834785, 16916598, 16959273, 17897957, 1827793, 18357389, 18720042, 19285436, 19376732, 19473519, 19553068, 20221401, 20564512, 21098092, 21148792, 25567680, 7626664, 7896795, 9030359, 9439980, 9566900, 9657756, 9731197, 9826775, 9830008, 9988757]
12. FOS+JUNB complex induces transcription of TNF [CytReg, ExTRI, NTNU.Curated, TFactS, TRRUST; PMID 10224353, 10318823, 10338504, 10551799, 10565546, 10615065, 10688670, 10748079, 10754326, 10837498, 10913190, 10954918, 10996384, 11007940, 11028563, 11124825, 11490006, 11675405, 11739517, 11746378, 11991968, 12213589, 12509451, 12600818, 12619377, 12759366, 15187114, 15513967, 15546613, 16199883, 16483936, 16834785, 16916598, 16959273, 17897957, 1827793, 18357389, 18720042, 19285436, 19376732, 19473519, 19553068, 20221401, 20564512, 21098092, 21148792, 25567680, 7626664, 7896795, 9030359, 9439980, 9566900, 9657756, 9731197, 9826775, 9830008, 9988757]
13. FOS+JUND complex induces transcription of TNF [CytReg, ExTRI, NTNU.Curated, TFactS, TRRUST; PMID 10224353, 10318823, 10338504, 10551799, 10565546, 10615065, 10688670, 10748079, 10754326, 10837498, 10913190, 10954918, 10996384, 11007940, 11028563, 11124825, 11490006, 11675405, 11739517, 11746378, 11991968, 12213589, 12509451, 12600818, 12619377, 12759366, 15187114, 15513967, 15546613, 16199883, 16483936, 16834785, 16916598, 16959273, 17897957, 1827793, 18357389, 18720042, 19285436, 19376732, 19473519, 19553068, 20221401, 20564512, 21098092, 21148792, 25567680, 7626664, 7896795, 9030359, 9439980, 9566900, 9657756, 9731197, 9826775, 9830008, 9988757]
14. JUN complex induces transcription of TNF [CytReg, ExTRI, NTNU.Curated, TFactS, TRRUST; PMID 10224353, 10318823, 10338504, 10551799, 10565546, 10615065, 10688670, 10748079, 10754326, 10837498, 10913190, 10954918, 10996384, 11007940, 11028563, 11124825, 11490006, 11675405, 11739517, 11746378, 11991968, 12213589, 12509451, 12600818, 12619377, 12759366, 15187114, 15513967, 15546613, 16199883, 16483936, 16834785, 16916598, 16959273, 17897957, 1827793, 18357389, 18720042, 19285436, 19376732, 19473519, 19553068, 20221401, 20564512, 21098092, 21148792, 25567680, 7626664, 7896795, 9030359, 9439980, 9566900, 9657756, 9731197, 9826775, 9830008, 9988757]
15. JUNB complex induces transcription of TNF [CytReg, ExTRI, NTNU.Curated, TFactS, TRRUST; PMID 10224353, 10318823, 10338504, 10551799, 10565546, 10615065, 10688670, 10748079, 10754326, 10837498, 10913190, 10954918, 10996384, 11007940, 11028563, 11124825, 11490006, 11675405, 11739517, 11746378, 11991968, 12213589, 12509451, 12600818, 12619377, 12759366, 15187114, 15513967, 15546613, 16199883, 16483936, 16834785, 16916598, 16959273, 17897957, 1827793, 18357389, 18720042, 19285436, 19376732, 19473519, 19553068, 20221401, 20564512, 21098092, 21148792, 25567680, 7626664, 7896795, 9030359, 9439980, 9566900, 9657756, 9731197, 9826775, 9830008, 9988757]
16. JUNB+JUND complex induces transcription of TNF [CytReg, ExTRI, NTNU.Curated, TFactS, TRRUST; PMID 10224353, 10318823, 10338504, 10551799, 10565546, 10615065, 10688670, 10748079, 10754326, 10837498, 10913190, 10954918, 10996384, 11007940, 11028563, 11124825, 11490006, 11675405, 11739517, 11746378, 11991968, 12213589, 12509451, 12600818, 12619377, 12759366, 15187114, 15513967, 15546613, 16199883, 16483936, 16834785, 16916598, 16959273, 17897957, 1827793, 18357389, 18720042, 19285436, 19376732, 19473519, 19553068, 20221401, 20564512, 21098092, 21148792, 25567680, 7626664, 7896795, 9030359, 9439980, 9566900, 9657756, 9731197, 9826775, 9830008, 9988757]
17. JUND complex induces transcription of TNF [CytReg, ExTRI, NTNU.Curated, TFactS, TRRUST; PMID 10224353, 10318823, 10338504, 10551799, 10565546, 10615065, 10688670, 10748079, 10754326, 10837498, 10913190, 10954918, 10996384, 11007940, 11028563, 11124825, 11490006, 11675405, 11739517, 11746378, 11991968, 12213589, 12509451, 12600818, 12619377, 12759366, 15187114, 15513967, 15546613, 16199883, 16483936, 16834785, 16916598, 16959273, 17897957, 1827793, 18357389, 18720042, 19285436, 19376732, 19473519, 19553068, 20221401, 20564512, 21098092, 21148792, 25567680, 7626664, 7896795, 9030359, 9439980, 9566900, 9657756, 9731197, 9826775, 9830008, 9988757]
18. JUN+JUNB complex induces transcription of TNF [CytReg, ExTRI, NTNU.Curated, TFactS, TRRUST; PMID 10224353, 10318823, 10338504, 10551799, 10565546, 10615065, 10688670, 10748079, 10754326, 10837498, 10913190, 10954918, 10996384, 11007940, 11028563, 11124825, 11490006, 11675405, 11739517, 11746378, 11991968, 12213589, 12509451, 12600818, 12619377, 12759366, 15187114, 15513967, 15546613, 16199883, 16483936, 16834785, 16916598, 16959273, 17897957, 1827793, 18357389, 18720042, 19285436, 19376732, 19473519, 19553068, 20221401, 20564512, 21098092, 21148792, 25567680, 7626664, 7896795, 9030359, 9439980, 9566900, 9657756, 9731197, 9826775, 9830008, 9988757]
19. JUN+JUND complex induces transcription of TNF [CytReg, ExTRI, NTNU.Curated, TFactS, TRRUST; PMID 10224353, 10318823, 10338504, 10551799, 10565546, 10615065, 10688670, 10748079, 10754326, 10837498, 10913190, 10954918, 10996384, 11007940, 11028563, 11124825, 11490006, 11675405, 11739517, 11746378, 11991968, 12213589, 12509451, 12600818, 12619377, 12759366, 15187114, 15513967, 15546613, 16199883, 16483936, 16834785, 16916598, 16959273, 17897957, 1827793, 18357389, 18720042, 19285436, 19376732, 19473519, 19553068, 20221401, 20564512, 21098092, 21148792, 25567680, 7626664, 7896795, 9030359, 9439980, 9566900, 9657756, 9731197, 9826775, 9830008, 9988757]
20. JUN (Transcription factor Jun) induces transcription of TNF [CytReg, ExTRI, KEGG, NTNU.Curated, RegNetwork, TFactS, TRED, TRRD, TRRUST, DoRothEA confidence A; PMID 10318823, 10551799, 10688670, 10748079, 10754326, 10837498, 10913190, 10952728, 10954918, 11087751, 11490006, 11739517, 12509451, 12759366, 15546613, 16199883, 16365438, 16483936, 16881863, 16888805, 18408586, 19285436, 20164416, 21059644, 21098092, 23583459, 24009130, 24548427, 25567680, 7896795, 7935377, 8552071, 8816436, 8998076, 9030359, 9160673, 9211933, 9566900, 9760243, 9813054, 9826775, 9988757]
21. SP1 (Transcription factor Sp1) activates (majority of sources) or inhibits TNF [CytReg, DoRothEA-A, ExTRI, GOA, HTRI, HTRIdb, NTNU.Curated, RegNetwork, TFactS, TRED, TRRD, TRRUST, DoRothEA confidence A; PMID 10559188, 10688670, 10829018, 10913190, 11390427, 11500175, 12378384, 12509451, 12560487, 12759366, 15175554, 1618817, 16847329, 17047073, 17307735, 17897957, 18218727, 18357389, 18467438, 18930140, 20068037, 20221720, 20701940, 21320120, 21411747, 21784970, 22534375, 23733894, 27030318, 7649977, 7918637, 8258705]
22. EGR1 (Early growth response protein 1) induces transcription of TNF [ARACNe-GTEx, CytReg, ExTRI, GEREDB, JASPAR, PAZAR, Pavlidis2021, RegNetwork, TFactS, TRED, TRRUST, DoRothEA confidence A; PMID 10419778, 10913190, 11520792, 11739517, 11856733, 11997234, 12509451, 12560487, 14722058, 14767560, 15640148, 15659537, 16317093, 17537727, 18157146, 18651635, 18675783, 20332214, 20653771, 21841136, 23184950, 23632636, 23872552, 24337575, 7918637, 8773576, 9407088]
23. CEBPB (CCAAT/enhancer-binding protein beta) induces transcription of TNF [CytReg, ExTRI, KEGG, RegNetwork, TRED, TRRUST, DoRothEA confidence A; PMID 10629048, 10748079, 10754326, 10775602, 10838190, 10887174, 12184911, 14514692, 14976147, 15850785, 16850160, 19109189, 19489038, 19530226, 20220144, 21059644, 22074460, 23590297, 23971673, 24012417, 26114754, 7929820, 8726660, 9566900, 9831247]
24. NFATC2 (Nuclear factor of activated T-cells, cytoplasmic 2) induces transcription of TNF [CytReg, ExTRI; PMID 10688670, 10760264, 10913190, 10952728, 11911478, 12560487, 16027109, 18097033, 18217957, 22844476, 23583303, 26903200, 7982959, 8046352, 8552071, 8668213, 8816436]
25. ATF2 (Cyclic AMP-dependent transcription factor ATF-2) induces transcription of TNF [CytReg, ExTRI, RegNetwork, TRED, TRRUST, DoRothEA confidence A; PMID 10318823, 10688670, 10748079, 10913190, 10954918, 11490006, 12509451, 15356147, 15546613, 16888805, 20018859, 20068037, 8552071, 8816436, 9826775]
26. HSF1 (Heat shock factor protein 1) induces transcription of TNF [CytReg, ExTRI, GEREDB, NTNU.Curated, TRRUST, DoRothEA confidence D; PMID 10328874, 10734139, 11734555, 15198852, 18689673, 19846753, 20221720, 22105779, 24196691, 25024384, 25053922]
27. RELB (Transcription factor RelB) induces transcription of TNF [CytReg, ExTRI, GEREDB, NTNU.Curated; PMID 10523657, 15470505, 16997280, 17082635, 17646159, 19158276, 20686703, 21245135, 21562054, 7624137, 9164938]
28. PPARA (Peroxisome proliferator-activated receptor alpha) represses transcription of TNF [ExTRI, GEREDB, NTNU.Curated; PMID 10377130, 11009565, 15669179, 15891579, 17260462, 17463321, 19039651, 19225884, 19576184, 19640904]
29. FOS (Protein c-Fos) induces transcription of TNF [CytReg, ExTRI, KEGG; PMID 10837498, 12057991, 16834785, 19026727, 19285436, 22322974, 2506186, 25567680, 9030359]
30. IRF1 (Interferon regulatory factor 1) induces transcription of TNF [CytReg, ExTRI; PMID 10404391, 12165487, 16931033, 17725714, 18802049, 19805480, 23811275, 24012417, 26206900]
31. LITAF (Lipopolysaccharide-induced tumor necrosis factor-alpha factor) induces transcription of TNF [ExTRI, NTNU.Curated; PMID 10200294, 11708771, 12177065, 12655064, 16804395, 16872372, 17283168, 21980379, 22138218]
32. PPARG (Peroxisome proliferator-activated receptor gamma) represses transcription of TNF [ExTRI, GEREDB, NTNU.Curated; PMID 11009565, 11124825, 14646597, 14656714, 17464333, 17532302, 19031802, 20376096, 20473515]
33. REL (Proto-oncogene c-Rel) induces transcription of TNF [CytReg, ExTRI; PMID 10201927, 11350953, 16997280, 17012234, 17082635, 17513725, 18990758, 23195252, 7624137]
34. STAT3 (Signal transducer and activator of transcription 3) represses transcription of TNF [CytReg, ExTRI, GEREDB, GOA, NTNU.Curated, RegNetwork, TRED, DoRothEA confidence D; PMID 11028563, 14688368, 16889627, 17194701, 17383969, 20493732, 20706987, 21810609, 31886314]
35. SPI1 (Transcription factor PU.1) induces transcription of TNF [ARACNe-GTEx, CytReg, ExTRI, RegNetwork, TRED, TRRUST, DoRothEA confidence A; PMID 10748079, 18357389, 18408586, 18802049, 19646961, 25567680, 8998076]
36. STAT1 (Signal transducer and activator of transcription 1-alpha/beta) induces transcription of TNF [CytReg, ExTRI, PAZAR, DoRothEA confidence D; PMID 12403783, 17878383, 21659501, 22589541, 23922745, 24012417, 9169460]
37. AHR (Aryl hydrocarbon receptor) induces transcription of TNF [CytReg, ExTRI, GEREDB; PMID 11470802, 15627257, 17588258, 19703987, 20181658, 25690886]
38. ATF3 (Cyclic AMP-dependent transcription factor ATF-3) induces transcription of TNF [CytReg, ExTRI; PMID 10964678, 12161427, 16688168, 24317040, 24951825]
39. BCL3 (B-cell lymphoma 3 protein) induces transcription of TNF [ExTRI, NTNU.Curated; PMID 12907458, 15465827, 22782967, 22798670, 24130828]
40. CEBPD (CCAAT/enhancer-binding protein delta) induces transcription of TNF [ExTRI, RegNetwork, TRED, TRRUST, DoRothEA confidence A; PMID 10629048, 10796884, 15284209, 20220144, 22514649]
41. ESR1 (Estrogen receptor) induces transcription of TNF [CytReg, ExTRI; PMID 12237295, 15334655, 16483936, 20664923, 23733894]
42. ETS1 (Protein C-ets-1) induces transcription of TNF [CytReg, DoRothEA-A, ExTRI, HTRI, HTRIdb, NTNU.Curated, PAZAR, RegNetwork, TRED, DoRothEA confidence A; PMID 10913190, 12509451, 16199883, 7896795, 9780181]
43. IRF5 (Interferon regulatory factor 5) induces transcription of TNF [CytReg, GEREDB, IntAct, KEGG, SIGNOR, TRRUST, DoRothEA confidence A; PMID 15665823, 18332133, 20237317, 20935208, 21240265]
44. SP3 (Transcription factor Sp3) represses transcription of TNF [CytReg, DoRothEA-A, ExTRI, HTRI, HTRIdb, RegNetwork, TRED, DoRothEA confidence A; PMID 11390427, 11500175, 12759366, 14555463, 19109523]
45. CREB1 (Cyclic AMP-responsive element-binding protein 1) induces transcription of TNF [CytReg, ExTRI, GEREDB, NTNU.Curated, RegNetwork, TRED, DoRothEA confidence D; PMID 10551799, 20619468, 24038085, 9813054]
46. CREM (cAMP-responsive element modulator) represses transcription of TNF [CytReg, ExTRI, GEREDB; PMID 17579082, 20018859, 22586041, 9545284]
47. NFATC1 (Nuclear factor of activated T-cells, cytoplasmic 1) induces transcription of TNF [CytReg, ExTRI, KEGG; PMID 10688670, 11911478, 12560487, 18097033]
48. ELK1 (ETS domain-containing protein Elk-1) induces transcription of TNF [CytReg, DoRothEA-reviews, ExTRI, NTNU.Curated, RegNetwork, TRED, DoRothEA confidence A; PMID 10913190, 11520792, 19687146]
49. ETS2 (Protein C-ets-2) induces transcription of TNF [CytReg, ExTRI; PMID 10913190, 12509451, 22740135]
50. JUNB (Transcription factor JunB) induces transcription of TNF [CytReg, ExTRI; PMID 20221401, 21841823, 9030359]
51. NR4A1 (Nuclear receptor subfamily 4immunitygroup A member 1) represses transcription of TNF [ExTRI, TRRUST, DoRothEA confidence D; PMID 12506026, 15024051, 19213954]
52. FOXO1 (Forkhead box protein O1) induces transcription of TNF [ExTRI, GEREDB, NTNU.Curated; PMID 19050291, 19745063]
53. HMGB1 (High mobility group protein B1) induces transcription of TNF [CytReg, GOA; PMID 18218727, 19158276]
54. IRF2 (Interferon regulatory factor 2) induces transcription of TNF [CytReg, ExTRI; PMID 18802049, 9625761]
55. IRF8 (Interferon regulatory factor 8) induces transcription of TNF [CytReg, ExTRI; PMID 18802049, 19718038]
56. JUND (Transcription factor JunD) induces transcription of TNF [CytReg, ExTRI; PMID 9030359, 9826775]
57. LRRFIP1 (Leucine-rich repeat flightless-interacting protein 1) represses transcription of TNF [ExTRI, HTRI, HTRIdb, TRRUST; PMID 16199883, 24567534]
58. NFAT5 (Nuclear factor of activated T-cells 5) induces transcription of TNF [CytReg, DoRothEA-A, ExTRI, HTRI, HTRIdb, ORegAnno, TRRUST, DoRothEA confidence A; PMID 11485737, 16027109]
59. NFATC4 (Nuclear factor of activated T-cells, cytoplasmic 4) induces transcription of TNF [CytReg, ExTRI; PMID 16489119, 17242187]
60. NRF1 (Nuclear respiratory factor 1) induces transcription of TNF [CytReg, ExTRI; PMID 9580677, 9826775]
61. TWIST1 (Twist-related protein 1) induces transcription of TNF [CytReg, ExTRI, NTNU.Curated; PMID 16831897, 20007935]
62. AR (Androgen receptor) induces transcription of TNF [CytReg, GEREDB; PMID 19907077]
63. ATF1 (Cyclic AMP-dependent transcription factor ATF-1) induces transcription of TNF [CytReg, RegNetwork, TRED, DoRothEA confidence D; PMID 11259437]
64. ATF7 (Cyclic AMP-dependent transcription factor ATF-7) induces transcription of TNF [CytReg; PMID 26322480]
65. BRD4 (Bromodomain-containing protein 4) induces transcription of TNF [IntAct; PMID 19103749]
66. E2F1 (Transcription factor E2F1) induces transcription of TNF [CytReg, TRRUST, DoRothEA confidence D; PMID 17707233]
67. EGR4 (Early growth response protein 4) induces transcription of TNF [CytReg, GOA, RegNetwork, TRED, DoRothEA confidence D; PMID 12560487]
68. EP300 (Histone acetyltransferase p300) induces transcription of TNF [IntAct; PMID 19103749]
69. ESR2 (Estrogen receptor beta) induces transcription of TNF [CytReg; PMID 16483936]
70. ETV4 (ETS translocation variant 4) induces transcription of TNF [RegNetwork, TRED, TRRUST, DoRothEA confidence A; PMID 7896795]
71. EZH2 (Histone-lysine N-methyltransferase EZH2) represses transcription of TNF [CytReg; PMID 24567534]
72. FOSB (Protein FosB) induces transcription of TNF [CytReg, ExTRI, NTNU.Curated; PMID 9826775]
73. FOXP3 (Forkhead box protein P3) regulates transcription of TNF [HTRIdb; PMID 20554955]
74. HDAC11 (Histone deacetylase 11) represses transcription of TNF [TRRUST; PMID 21239696]
75. HDAC3 (Histone deacetylase 3) induces transcription of TNF [TRRUST; PMID 15356147]
76. HMGB2 (High mobility group protein B2) induces transcription of TNF [CytReg, ExTRI, TRRUST; PMID 18218727]
77. ID1 (DNA-binding protein inhibitor ID-1) induces transcription of TNF [CytReg, GEREDB; PMID 17012234]
78. IKZF1 (DNA-binding protein Ikaros) induces transcription of TNF [CytReg; PMID 19828627]
79. IRF3 (Interferon regulatory factor 3) induces transcription of TNF [CytReg, ExTRI; PMID 18713975]
80. IRF4 (Interferon regulatory factor 4) induces transcription of TNF [CytReg; PMID 22698399]
81. KLF4 (Krueppel-like factor 4) represses transcription of TNF [SIGNOR; PMID 22378047]
82. KRT3 (Keratin, type II cytoskeletal 3) regulates transcription of TNF [ORegAnno; PMID 16027109]
83. MAFK (Transcription factor MafK) induces transcription of TNF [CytReg; PMID 25567680]
84. POU2F1 (POU domain, class 2, transcription factor 1) induces transcription of TNF [ExTRI, GEREDB, NTNU.Curated, RegNetwork, TRED, DoRothEA confidence D; PMID 11393654]
85. RORC (Nuclear receptor ROR-gamma) induces transcription of TNF [ExTRI, NTNU.Curated; PMID 20427770]
86. SALL4 (Sal-like protein 4) induces transcription of TNF [CytReg; PMID 18487508]
87. SIRT1 (NAD-dependent protein deacetylase sirtuin-1) induces transcription of TNF [TRRUST; PMID 21245135]
88. TFAP2B (Transcription factor AP-2-beta) induces transcription of TNF [GEREDB, GOA; PMID 16373396]
89. TWIST2 (Twist-related protein 2) induces transcription of TNF [CytReg; PMID 16831897]
90. YY1 (Transcriptional repressor protein YY1) represses transcription of TNF [CytReg; PMID 18328809]
91. ZFP64 (Zinc finger protein 64) induces transcription of TNF [CytReg, ExTRI; PMID 23857586]
92. hsa-miR-19a targets the mRNA of TNF [miRTarBase, ncRDeathDB; PMID 21271217, 23795660, 26041742]
93. hsa-miR-100 targets the mRNA of TNF [miRTarBase; PMID 33980036]
94. hsa-miR-124-3p targets the mRNA of TNF [miRTarBase; PMID 38146363]
95. hsa-miR-130a targets the mRNA of TNF [miRTarBase; PMID 26435691]
96. hsa-miR-143 targets the mRNA of TNF [miRTarBase; PMID 23804075]
97. hsa-miR-187 targets the mRNA of TNF [miRTarBase; PMID 23071313]
98. hsa-miR-19a-5p targets the mRNA of TNF [ncRDeathDB; PMID 21271217]
99. hsa-miR-203a-3p targets the mRNA of TNF [miRTarBase; PMID 22917968]
100. hsa-miR-21 targets the mRNA of TNF [ncRDeathDB; PMID 23710745]
101. hsa-miR-21* targets the mRNA of TNF [ncRDeathDB; PMID 23710745]
102. hsa-miR-210-3p targets the mRNA of TNF [ncRDeathDB; PMID 25620256]
103. hsa-miR-210-5p targets the mRNA of TNF [ncRDeathDB; PMID 25620256]
104. hsa-miR-298 targets the mRNA of TNF [ncRDeathDB; PMID 23360399]
105. hsa-miR-34a targets the mRNA of TNF [miRTarBase; PMID 33305319]
106. hsa-miR-381 targets the mRNA of TNF [miRTarBase; PMID 32411707]
107. hsa-miR-708 targets the mRNA of TNF [miRTarBase; PMID 33776573]
108. Small molecules without a cited paper, each acts on TNF: 216239, 216326, 5426, 60750, 9829523 [CancerDrugsDB]
109. HOTAIR acts on TNF [ncRDeathDB; PMID 21327457]
110. Phosphorylation at Ser2 by PDIK1L [HPRD, KEA, phosphoELM; PMID 8597870]; CSNK2A1 [HPRD, KEA, phosphoELM; PMID 8597870]; CSNK2A2 [HPRD, KEA, phosphoELM; PMID 8597870]; CSNK1A1 [KEA; PMID 8597870]
111. Deacetylation at Lys19 by SIRT6 [SIGNOR; PMID 23552949]
112. Deacetylation at Lys20 by SIRT6 [SIGNOR; PMID 23552949]
113. Cleavage at Ala74 by ADAM17 [HPRD; PMID 10799478]
114. Cleavage at Ala76 by ADAM17 [HPRD; PMID 10799478, 12135369]
115. Binding partners, no direction known: BGN [HPRD, InnateDB; PMID 12387878]; BIRC2 [HINT, InnateDB, SPIKE, Wang; PMID 12887920, 21822306, 25911380, 30561431, 17145710]; STX1A [HuRI, IntAct; PMID 32296183]; TNF [BioGRID, DIP, HINT, HPRD, InnateDB, IntAct, Lit-BM-17, NetPath; PMID 1331108, 19838188, 2922050, 15173183, 16284179, 18003610, 19084540, 19386778, 21081755, 2551905, 25614525, 28124979, 28300404, 28824615, 29575262, 31547231, 31857588, 33261314, 33378180, 33495441, 33495445, 3351931, 3417634, 35613436, 8869635, 9442056, 9488135, 23815148, 10634209, 15485837, 1655744, 3034874, 7664431]

Intercellular roles and location: cell surface, cell surface ligand, extracellular, intracellular, ligand, plasma membrane, receptor, secreted, transmembrane, transmembrane predicted
SIGNOR pathways: Alzheimer; COVID-19 Causal Network; Death Receptor Signaling; Inhibition of Apoptosis; Mitochondrial Control of Apoptosis; Multiple sclerosis; NF-KB Canonical; P38 Signaling; SARS-COV APOPTOSIS; SARS-CoV CYTOKINE STORM; TNF-alpha Signaling; Thyroid Hormone Metabolism
NetPath pathways: TNF-related weak inducer of apoptosis (TWEAK); Tumor necrosis factor (TNF) alpha